Curated chemical-gene interactions, Comparative Toxicogenomics Database
Organism: Rattus norvegicus

Effects on cell and tissue processes:
- [[Dietary Sucrose co-treated with lard] affects linoleic acid metabolic process] which results in decreased abundance of the compound, in Serum (PMID 32581811)
- nuciferine inhibits the reaction [[[Dietary Sucrose co-treated with lard] affects linoleic acid metabolic process] which results in decreased abundance of the compound], in Serum (PMID 32581811)

Compound: 9,11-linoleic acid (MeSH C046938)
